# L-threo-3-methylaspartate ammonia-lyase
KEGG reaction R03696

[Equation]
L-threo-3-Methylaspartate <=> Mesaconate + Ammonia

[Compounds]
- Ammonia (C00014, NH3)
- Mesaconate (C01732, C5H6O4)
- L-threo-3-Methylaspartate (C03618, C5H9NO4)

[Substrate-product pairs]
- Mesaconate / L-threo-3-Methylaspartate (RC00979)

[Pathways]
- Glyoxylate and dicarboxylate metabolism (map00630)
- C5-Branched dibasic acid metabolism (map00660)
- Metabolic pathways (map01100)
- Microbial metabolism in diverse environments (map01120)
- Carbon metabolism (map01200)

[Modules]
- Methylaspartate cycle (M00740)

[Enzymes]
- methylaspartate ammonia-lyase (EC 4.3.1.2)

[Orthologs]
- methylaspartate ammonia-lyase (mal, K04835)

[Cross-references]
- RHEA: 12832
